A KEGG ortholog group

[Reactions catalysed]
* 2,4-Diamino-6-nitrotoluene <=> 2,4-Diamino-6-hydroxylaminotoluene (R08034)

[Pathways]
* Nitrotoluene degradation (map00633)
* Microbial metabolism in diverse environments (map01120)
* Two-component system (map02020)

[Functional classification]
* Enzymes > 1. Oxidoreductases > 1.12  Acting on hydrogen as donor > 1.12.99  With unknown physiological acceptors > 1.12.99.6  hydrogenase (acceptor)

Name of this ortholog: uptake hydrogenase small subunit
KEGG ortholog K23548
Symbol: hupU
EC: 1.12.99.6

[Cross-references]
* COG: COG1740
* GO: 0033748

[References]
* Elsen S et al. The hupTUV operon is involved in negative control of hydrogenase synthesis in Rhodobacter capsulatus. J Bacteriol 178:5174-81 (1996) PMID:8752335
